3-Amino-2,3,6-trideoxy-L-lyxo-hexose (cpd24112) in ModelSEED biochemistry

formula C6H14NO3, charge 1, mass 147.0; SMILES C[C@@H]1O[C@@H](O)C[C@H]([NH3+])[C@@H]1O; InChIKey BBMKQGIZNKEDOX-UNTFVMJOSA-O

Synonyms: daunosamine

MetaCyc CPD-13971

Formed in:
- H2O [inside] + ATP [inside] + 3-Amino-2,3,6-trideoxy-L-lyxo-hexose [outside] => ADP [inside] + Phosphate [inside] + H+ [inside] + 3-Amino-2,3,6-trideoxy-L-lyxo-hexose [inside] (rxn18416, EC 3.6.3.17)